microRNA: hsa-miR-491-5p
Species: Homo sapiens
Database: DIANA-TarBase

Experimentally supported targets (77):
- ABHD17C (abhydrolase domain containing 17C, depalmitoylase)
- ADGRD1 (adhesion G protein-coupled receptor D1)
- AFAP1 (actin filament associated protein 1)
- ALG8 (ALG8 alpha-1,3-glucosyltransferase)
- ANKRD17 (ankyrin repeat domain 17)
- AP1B1 (adaptor related protein complex 1 subunit beta 1)
- AP4B1 (adaptor related protein complex 4 subunit beta 1)
- APAF1 (apoptotic peptidase activating factor 1)
- ATP6V0A2 (ATPase H+ transporting V0 subunit a2)
- B2M (beta-2-microglobulin)
- CAPNS1 (calpain small subunit 1)
- CCL22 (C-C motif chemokine ligand 22)
- CCNT2 (cyclin T2)
- CELSR1 (cadherin EGF LAG seven-pass G-type receptor 1)
- CIT (citron rho-interacting serine/threonine kinase)
- CITED2 (Cbp/p300 interacting transactivator with ED-rich tail 2)
- CLIP1 (CAP-Gly domain containing linker protein 1)
- CSRP1 (cysteine and glycine rich protein 1)
- DCAF12 (DDB1 and CUL4 associated factor 12)
- DCAF7 (DDB1 and CUL4 associated factor 7)
- DDIT3 (DNA damage inducible transcript 3)
- DIPK1A (divergent protein kinase domain 1A)
- DNMT1 (DNA methyltransferase 1)
- DSEL (dermatan sulfate epimerase like)
- DVL3 (dishevelled segment polarity protein 3)
- EFCAB14 (EF-hand calcium binding domain 14)
- EGR1 (early growth response 1)
- EIF3I (eukaryotic translation initiation factor 3 subunit I)
- GUCY1A2 (guanylate cyclase 1 soluble subunit alpha 2)
- HIPK1 (homeodomain interacting protein kinase 1)
- HIPK2 (homeodomain interacting protein kinase 2)
- HMGA2 (high mobility group AT-hook 2)
- ICOSLG (inducible T cell costimulator ligand)
- IL2RG (interleukin 2 receptor subunit gamma)
- IPO9 (importin 9)
- KAT7 (lysine acetyltransferase 7)
- KLHL18 (kelch like family member 18)
- LAMP3 (lysosome associated membrane protein 3)
- MIDN (midnolin)
- MRPS35 (mitochondrial ribosomal protein S35)
- MSN (moesin)
- NCOA3 (nuclear receptor coactivator 3)
- NFE2L1 (NFE2 like bZIP transcription factor 1)
- NSD1 (nuclear receptor binding SET domain protein 1)
- PEDS1-UBE2V1 (PEDS1-UBE2V1 readthrough)
- PLAGL1 (PLAG1 like zinc finger 1)
- PRRX1 (paired related homeobox 1)
- QRICH1 (glutamine rich 1)
- RAB18 (RAB18, member RAS oncogene family)
- RBM33 (RNA binding motif protein 33)
- RHOG (ras homolog family member G)
- RRP12 (ribosomal RNA processing 12 homolog)
- SHANK1 (SH3 and multiple ankyrin repeat domains 1)
- SHISA5 (shisa family member 5)
- SHOC2 (SHOC2 leucine rich repeat scaffold protein)
- SLC38A2 (solute carrier family 38 member 2)
- SLC7A5 (solute carrier family 7 member 5)
- SLIT2 (slit guidance ligand 2)
- SMAD2 (SMAD family member 2)
- SMARCC2 (SWI/SNF related BAF chromatin remodeling complex subunit C2)
- SRC (SRC proto-oncogene, non-receptor tyrosine kinase)
- SRSF9 (serine and arginine rich splicing factor 9)
- SSR3 (signal sequence receptor subunit 3)
- SYVN1 (synoviolin 1)
- TAB2 (TGF-beta activated kinase 1 (MAP3K7) binding protein 2)
- TALDO1 (transaldolase 1)
- TLE5 (TLE family member 5, transcriptional modulator)
- TRAM2 (translocation associated membrane protein 2)
- TUBB2A (tubulin beta 2A class IIa)
- UBALD2 (UBA like domain containing 2)
- UBR4 (ubiquitin protein ligase E3 component n-recognin 4)
- WBP1L (WW domain binding protein 1 like)
- ZBTB38 (zinc finger and BTB domain containing 38)
- ZC3H12C (zinc finger CCCH-type containing 12C)
- ZFP36 (ZFP36 zinc finger CCCH-type)
- ZMYM3 (zinc finger MYM-type containing 3)
- ZNF195 (zinc finger protein 195)
